Pathway figure: Tumor translation/organogenesis by FAT4
Paper: Research on the role and mechanism of FAT4 in the development and progression of tumor and non-tumor diseases. Lingli Zhong, et al. Discov Oncol. 2026 Dec;17(NA). PMC13272722, F1
Possible Homo sapiens genes, matched automatically to the figure's text: FAT4, SRC, SIX1, GATA2, USP51, PAK6, CELSR1, BMP4, APC, FGF18, MTOR, RET, GFRA1, GDNF

Caption: Regulation of tumor translation/organogenesis by FAT4. Purple arrows indicate intercellular signaling pathways. Green ovals represent specific pathway names. Green arrows denote intracellular protein or gene interactions. Orange ovals represent molecules, proteins, or genes that act on FAT4. Pink-purple shapes represent molecules, proteins, or genes that are targeted by FAT4. Black perpendicular lines at the end of arrows indicate inhibitory effects, while arrows without such lines represent positive/activating effects. FAT4 is regulated by various upstream factors including Six1, Src, miRNAs, mRNAs, GATA2, USP51, lncRNAs, and HDACs. Through PCP and Hippo signaling pathways, FAT4 modulates multiple downstream targets. The PCP pathway involves Dchs, Vangl2, and Celsr1. The Hippo pathway affects YAP/TAZ, leading to the expression of CTGF, CYR61, and C4orf48, while inhibiting Notch. Additionally, FAT4 influences Wnt/β-catenin/PAK6 signaling (regulating PD-L1, EMT, Bmp4, Fgf18, SWI/SNF, APC, and CRMP2), PI3K/AKT/mTOR/GSK-3β/Ca²⁺ pathways, ROS/NF-κB/IκB-α, JAK-STAT, and RET-mediated GFRA1/GDNF signaling, ultimately regulating tumor metastasis and organogenesis
